A compound

## Properties
  Formula: C44H72O12
  Exact mass: 792.5024
  Mol weight: 793.03

## Classification
  Compounds with biological roles > Antibiotics > Polyketides and nonribosomal peptides > Other polyketides

Name of this compound: Tetranactin
KEGG compound C06764

## Cross-references
  CAS: 33956-61-5
  PubChem: 8984
  ChEBI: 9497
  KNApSAcK: C00018809
  NIKKAJI: J20.162F
